Type: complex
Organism: Homo sapiens

Curated causal relations that act on it:
1. CCDC65 (Dynein regulatory complex subunit 2) is a component of [this complex].
  Evidence (PMID 37258679; Homo sapiens): The nexin–dynein regulatory complex (N-DRC) is a conserved structural protein complex present in the axonemes of cilia/flagella, from algae to humans. Moreover, it is composed of at least 11 components (DRC1–11) and is critical for ciliary/flagellar motility, functioning by linking the outer adjacent duplex microtubules
2. DRC1 (Dynein regulatory complex protein 1) is a component of [this complex].
  Evidence (PMID 37258679; Homo sapiens): The nexin–dynein regulatory complex (N-DRC) is a conserved structural protein complex present in the axonemes of cilia/flagella, from algae to humans. Moreover, it is composed of at least 11 components (DRC1–11) and is critical for ciliary/flagellar motility, functioning by linking the outer adjacent duplex microtubules
3. DRC3 (Dynein regulatory complex subunit 3) is a component of [this complex].
  Evidence (PMID 37258679; Homo sapiens): The nexin–dynein regulatory complex (N-DRC) is a conserved structural protein complex present in the axonemes of cilia/flagella, from algae to humans. Moreover, it is composed of at least 11 components (DRC1–11) and is critical for ciliary/flagellar motility, functioning by linking the outer adjacent duplex microtubules
4. DRC7 (Dynein regulatory complex subunit 7) is a component of [this complex].
  Evidence (PMID 37258679; Homo sapiens): The nexin–dynein regulatory complex (N-DRC) is a conserved structural protein complex present in the axonemes of cilia/flagella, from algae to humans. Moreover, it is composed of at least 11 components (DRC1–11) and is critical for ciliary/flagellar motility, functioning by linking the outer adjacent duplex microtubules
5. EFCAB2 (Dynein regulatory complex protein 8) is a component of [this complex].
  Evidence (PMID 37258679; Homo sapiens): The nexin–dynein regulatory complex (N-DRC) is a conserved structural protein complex present in the axonemes of cilia/flagella, from algae to humans. Moreover, it is composed of at least 11 components (DRC1–11) and is critical for ciliary/flagellar motility, functioning by linking the outer adjacent duplex microtubules
6. FBXL13 (F-box and leucine-rich repeat protein 13) is a component of [this complex].
  Evidence (PMID 37258679; Homo sapiens): The nexin–dynein regulatory complex (N-DRC) is a conserved structural protein complex present in the axonemes of cilia/flagella, from algae to humans. Moreover, it is composed of at least 11 components (DRC1–11) and is critical for ciliary/flagellar motility, functioning by linking the outer adjacent duplex microtubules
7. GAS8 (Dynein regulatory complex subunit 4) is a component of [this complex].
  Evidence (PMID 37258679; Homo sapiens): The nexin–dynein regulatory complex (N-DRC) is a conserved structural protein complex present in the axonemes of cilia/flagella, from algae to humans. Moreover, it is composed of at least 11 components (DRC1–11) and is critical for ciliary/flagellar motility, functioning by linking the outer adjacent duplex microtubules
8. IQCA1 (Dynein regulatory complex subunit 11) is a component of [this complex].
  Evidence (PMID 37258679; Homo sapiens): The nexin–dynein regulatory complex (N-DRC) is a conserved structural protein complex present in the axonemes of cilia/flagella, from algae to humans. Moreover, it is composed of at least 11 components (DRC1–11) and is critical for ciliary/flagellar motility, functioning by linking the outer adjacent duplex microtubules
9. IQCD (Dynein regulatory complex subunit 10) is a component of [this complex].
  Evidence (PMID 37258679; Homo sapiens): The nexin–dynein regulatory complex (N-DRC) is a conserved structural protein complex present in the axonemes of cilia/flagella, from algae to humans. Moreover, it is composed of at least 11 components (DRC1–11) and is critical for ciliary/flagellar motility, functioning by linking the outer adjacent duplex microtubules
10. IQCG (Dynein regulatory complex protein 9) is a component of [this complex].
  Evidence (PMID 37258679; Homo sapiens): The nexin–dynein regulatory complex (N-DRC) is a conserved structural protein complex present in the axonemes of cilia/flagella, from algae to humans. Moreover, it is composed of at least 11 components (DRC1–11) and is critical for ciliary/flagellar motility, functioning by linking the outer adjacent duplex microtubules
11. TCTE1 (Dynein regulatory complex subunit 5) is a component of [this complex].
  Evidence (PMID 37258679; Homo sapiens): The nexin–dynein regulatory complex (N-DRC) is a conserved structural protein complex present in the axonemes of cilia/flagella, from algae to humans. Moreover, it is composed of at least 11 components (DRC1–11) and is critical for ciliary/flagellar motility, functioning by linking the outer adjacent duplex microtubules

Regulated entity: Nexin-dynein regulatory complex
Identifier: SIGNOR-C575
Members: DRC1, DRC3, GAS8, IQCD, CCDC65, EFCAB2, IQCA1, TCTE1, DRC7, FBXL13, IQCG